CelR regulon
Streptococcus equi subsp. zooepidemicus MGCS10565, RegPrecise 3

Biological process: Cellobiose utilization
Effector: CelB, cellobiose-specific PTS component EIIB; HPr, phosphocarrier protein
Regulator family: BglG
Regulator locus tag: Sez_1282
Regulog: CelR - Streptococcaceae
Regulator type: Transcription factor
Regulation mode: repressor
Size: 5 genes in 1 operons
Method: comparative genomics reconstruction; positions are relative to the first gene's start codon

Regulated operons:
Operon celR-celB2-celA2-PF11687-celD2
  Site: CTTCACAATCGATACGGAAA at -97 (score 5.3)
  celR (Sez_1282): Cellobiose utilization transcriptional regulator CelR, BglG family
  celB2 (Sez_1281): Cellobiose-specific PTS, component EIIB
  celA2 (Sez_1280): Cellobiose-specific PTS, component EIIA
  PF11687 (Sez_1279): Hypothetical membrane protein, PF11687 family
  celD2 (Sez_1278): Cellobiose-specific PTS, component EIIC
